Mechlorethamine
Mus musculus, Comparative Toxicogenomics Database, MeSH D008466

Mechlorethamine results in increased expression of protein:
- Mmp9, Nos2, Ptgs2, Rad51, Tnf (PMID 25891025)
- Chil3, Hmox1, Mrc1, Sftpd (PMID 30060251)
- Cnr1, Cnr2, Faah, Ppara (PMID 27125198)
- Arl11, Cd163, Stat6 (PMID 35998709)
- Fosl1, Fosl2 (PMID 31639410)
- Rptor (PMID 36708981)

Mechlorethamine results in increased expression of mRNA:
- Aifm1, Ampd3, Cxcr4, Gdf9, Jag1, Nmu, Pdcd4, Psmd11, Psmd7, Sem1, Stk11, Ube2k (PMID 17107856)
- Il1b, Il33, Il6, Ptgs2, Tnf (PMID 34453837)
- Mir155 (PMID 35998709)

Mechlorethamine results in decreased expression of mRNA:
- Atp1a2, Calm3, Mobp, Nckap1, Ndrg2, Plp1, Polr2j, Tnfrsf12a (PMID 17107856)

Mechlorethamine results in increased phosphorylation of protein:
- Jun, Mapk1, Mapk3, Mapk8, Mapk9 (PMID 25891025)

Mechlorethamine results in increased expression of:
- Mmp9, Nos2, Ptgs2 (PMID 24631667)

Mechlorethamine results in increased expression of protein modified form:
- H2ax, Pdpk1 (PMID 25891025)

Interactions in context:
- NR1H4 protein affects the reaction [Mechlorethamine results in increased expression of ARL11 protein] (PMID 35998709)
- NR1H4 protein affects the reaction [Mechlorethamine results in increased expression of CD163 protein] (PMID 35998709)
- SFTPD gene mutant form promotes the reaction [Mechlorethamine results in increased expression of CHIL3 protein] (PMID 30060251)
- CXCR2 protein affects the susceptibility to Mechlorethamine (PMID 12753603)
- [Mechlorethamine co-treated with Dimethyl Sulfoxide] results in increased phosphorylation of EIF4EBP1 protein (PMID 36708981)
- Mechlorethamine inhibits the reaction [Dimethyl Sulfoxide results in increased phosphorylation of EIF4EBP1 protein] (PMID 36708981)
- Mechlorethamine results in increased expression of and affects the localization of FOS protein (PMID 31639410)
- Mechlorethamine results in increased phosphorylation of and results in increased expression of FOS protein (PMID 25891025)
- Mechlorethamine results in increased expression of and affects the localization of FOSB protein (PMID 31639410)
- NR1H4 protein affects the reaction [Mechlorethamine results in increased expression of HMOX1] (PMID 35998709)
- SFTPD gene mutant form promotes the reaction [Mechlorethamine results in increased expression of HMOX1 protein] (PMID 30060251)
- KIT gene mutant form inhibits the reaction [Mechlorethamine results in increased expression of IL1B mRNA] (PMID 34453837)
- KIT gene mutant form inhibits the reaction [Mechlorethamine results in increased expression of IL33 mRNA] (PMID 34453837)
- KIT gene mutant form inhibits the reaction [Mechlorethamine results in increased expression of IL6 mRNA] (PMID 34453837)
- Mechlorethamine results in increased expression of and affects the localization of JUN protein (PMID 31639410)
- Mechlorethamine results in increased expression of and affects the localization of JUNB protein (PMID 31639410)
- Mechlorethamine results in increased expression of and affects the localization of JUND protein (PMID 31639410)
- KIT gene mutant form affects the susceptibility to Mechlorethamine (PMID 34453837)
- KIT gene mutant form inhibits the reaction [Mechlorethamine results in increased expression of PTGS2 mRNA] (PMID 34453837)
- KIT gene mutant form inhibits the reaction [Mechlorethamine results in increased expression of TNF mRNA] (PMID 34453837)
- Mechlorethamine results in increased phosphorylation of and affects the localization of MAPK1 protein (PMID 31639410)
- Mechlorethamine results in increased phosphorylation of and affects the localization of MAPK3 protein (PMID 31639410)
- [NR1H4 protein affects the susceptibility to Mechlorethamine] which affects the expression of MIR146 mRNA (PMID 35998709)
- [NR1H4 protein affects the susceptibility to Mechlorethamine] which affects the expression of MIR223 mRNA (PMID 35998709)
- MPO gene mutant form inhibits the reaction [Mechlorethamine results in increased expression of MMP9] (PMID 24631667)
- SFTPD gene mutant form promotes the reaction [Mechlorethamine results in increased expression of MMP9 protein] (PMID 30060251)
- MPO gene mutant form inhibits the reaction [Mechlorethamine results in increased expression of NOS2] (PMID 24631667)
- MPO gene mutant form inhibits the reaction [Mechlorethamine results in increased expression of PTGS2] (PMID 24631667)
- MPO protein results in increased susceptibility to Mechlorethamine (PMID 24631667)
- SFTPD gene mutant form promotes the reaction [Mechlorethamine results in increased expression of MRC1 protein] (PMID 30060251)
- MSH2 protein affects the susceptibility to Mechlorethamine (PMID 12185594)
- NFE2L2 gene mutant form affects the susceptibility to Mechlorethamine (PMID 26454883)
- NFE2L2 protein results in decreased susceptibility to Mechlorethamine (PMID 20932822)
- SFTPD gene mutant form promotes the reaction [Mechlorethamine results in increased expression of NOS2 protein] (PMID 30060251)
- NR1H4 protein affects the reaction [Mechlorethamine results in increased expression of PTGS2 protein] (PMID 35998709)
- NR1H4 protein affects the reaction [Mechlorethamine results in increased expression of STAT6 protein] (PMID 35998709)
- NR1H4 protein affects the susceptibility to Mechlorethamine (PMID 35998709)
- [Dimethyl Sulfoxide co-treated with Mechlorethamine] results in increased phosphorylation of RPS6 protein (PMID 36708981)
- Mechlorethamine inhibits the reaction [Dimethyl Sulfoxide results in increased phosphorylation of RPS6 protein] (PMID 36708981)
- SFTPD gene mutant form results in increased susceptibility to Mechlorethamine (PMID 30060251)
- Mechlorethamine results in increased phosphorylation of and results in increased expression of TRP53 protein (PMID 25891025)
- TRP53 affects the susceptibility to Mechlorethamine (PMID 23845566)
- TRP53 protein affects the susceptibility to Mechlorethamine (PMID 12185594)

Effects on cell and tissue processes:
- Mechlorethamine results in increased activation of protein kinase B activity, in Skin (PMID 25891025)
- Mechlorethamine results in increased apoptotic DNA fragmentation, in Spleen, Cell Line (PMID 8645333)
- Acetylcysteine inhibits the reaction [Mechlorethamine results in increased apoptotic process], in Spleen, Cell Line (PMID 8645333)
- Mechlorethamine results in increased apoptotic process, in Spleen, Cell Line (PMID 8645333)
- Mechlorethamine results in increased apoptotic process, in Skin (PMID 24631667)
- Mechlorethamine results in decreased cell population proliferation, in Keratinocytes (PMID 26454883)
- sulforaphane inhibits the reaction [Mechlorethamine results in decreased cell population proliferation], in Keratinocytes (PMID 26454883)
- verlukast inhibits the reaction [sulforaphane inhibits the reaction [Mechlorethamine results in decreased cell population proliferation]], in Keratinocytes (PMID 26454883)
- Mechlorethamine results in increased cellular response to DNA damage stimulus, in Skin (PMID 24631667)
- Mechlorethamine results in increased DNA modification, in Skin (PMID 25891025)
- [Mechlorethamine results in increased DNA modification] which results in increased abundance of 8-Hydroxy-2'-Deoxyguanosine, in Skin (PMID 25891025)
- Mechlorethamine results in increased double-strand break repair via homologous recombination, in Skin (PMID 25891025)
- Mechlorethamine results in increased leukocyte migration involved in inflammatory response, in Lung, Monocytes, Eosinophils, Lymphocytes (PMID 34453837)
- Mechlorethamine results in increased leukocyte migration involved in inflammatory response, in Lung (PMID 35998709)
- [Mechlorethamine results in increased leukocyte migration involved in inflammatory response] which results in increased neutrophil migration, in Lung, Pulmonary Alveoli, Neutrophils (PMID 35998709)
- NR1H4 protein affects the reaction [Mechlorethamine results in increased leukocyte migration involved in inflammatory response], in Lung (PMID 35998709)
- Mechlorethamine results in increased lipid oxidation, in Skin (PMID 25891025)
- [Mechlorethamine results in increased lipid oxidation] which results in increased abundance of 4-hydroxy-2-nonenal, in Skin (PMID 25891025)
- Mechlorethamine results in increased macrophage activation involved in immune response, in Lung, Macrophages (PMID 30060251)
- SFTPD gene mutant form promotes the reaction [Mechlorethamine results in increased macrophage activation involved in immune response], in Lung, Macrophages (PMID 30060251)
- Mechlorethamine affects macrophage homeostasis, in Lung (PMID 35998709)
- NR1H4 protein affects the reaction [Mechlorethamine affects macrophage homeostasis], in Lung (PMID 35998709)
- Mechlorethamine results in increased positive regulation of cellular response to oxidative stress, in Lung, Macrophages (PMID 30060251)
- SFTPD gene mutant form promotes the reaction [Mechlorethamine results in increased positive regulation of cellular response to oxidative stress], in Lung, Macrophages (PMID 30060251)
- Mechlorethamine results in increased positive regulation of eosinophil extravasation, in Lung, Eosinophils (PMID 34453837)
- Mechlorethamine results in increased positive regulation of ERK1 and ERK2 cascade, in Skin (PMID 25891025)
- [Mechlorethamine results in increased positive regulation of interleukin-6 production] which results in increased secretion of IL6 protein, in Bone Marrow, Mast Cells (PMID 34453837)
- Mechlorethamine results in increased positive regulation of JNK cascade, in Skin (PMID 25891025)
- Mechlorethamine results in increased positive regulation of lymphocyte migration, in Lung, Lymphocytes (PMID 34453837)
- Mechlorethamine results in increased positive regulation of monocyte extravasation, in Lung, Monocytes (PMID 34453837)
- Mechlorethamine results in increased positive regulation of p38MAPK cascade, in Skin (PMID 25891025)
- [Mechlorethamine results in increased prostaglandin production involved in inflammatory response] which results in increased abundance of Prostaglandin D2, in Lung (PMID 34453837)
- [Mechlorethamine results in increased prostaglandin production involved in inflammatory response] which results in increased abundance of Prostaglandin D2, in Bone Marrow, Mast Cells (PMID 34453837)
- Mechlorethamine results in increased protein oxidation, in Skin (PMID 25891025)
- Mechlorethamine affects reactive oxygen species metabolic process, in Oocytes (PMID 33164761)
- [Mechlorethamine affects reactive oxygen species metabolic process] which results in increased abundance of Reactive Oxygen Species, in Oocytes (PMID 33164761)
- ABCB1A protein affects the reaction [Mechlorethamine affects regulation of mitochondrial membrane potential], in Oocytes, Mitochondria (PMID 33164761)
- Mechlorethamine affects regulation of mitochondrial membrane potential, in Oocytes, Mitochondria (PMID 33164761)
